# [(1R)-1-hydroxy-2-(trimethylamino)ethyl]phosphonate:oxygen 1R-oxidoreductase (glycine-betaine-forming)
KEGG reaction R12614

Equation:
[(1R)-1-Hydroxy-2-(trimethylamino)ethyl]phosphonate + Oxygen <=> Betaine + Orthophosphate

Compounds:
Oxygen (C00007, O2)
Orthophosphate (C00009, H3PO4)
Betaine (C00719, C5H11NO2)
[(1R)-1-Hydroxy-2-(trimethylamino)ethyl]phosphonate (C22271)

Enzymes:
[1-hydroxy-2-(trimethylamino)ethyl]phosphonate dioxygenase (glycine-betaine-forming) (EC 1.13.11.90)
